Pathway: D-alanine biosynthesis
Organism: Acidovorax ebreus (strain TPSY) (Diaphorobacter sp. (strain TPSY))

Class: Amino-acid biosynthesis

Sub-pathway: D-alanine from L-alanine
Step 1 of 1: Alanine racemase, gene alr (Dtpsy_0194), UniProt B9MAN2, EC 5.1.1.1
  L-alanine = D-alanine [RHEA:20249]
  Cofactors: pyridoxal 5'-phosphate
  Function: Catalyzes the interconversion of L-alanine and D-alanine. May also act on other amino acids.
  Evidence for the pathway: by sequence model
